MNXR198486: Methionine adenosyltransferase, mitochondria

Reaction: diphosphate (MNXM11) + S-adenosyl-L-methionine (MNXM1363767) + phosphate (MNXM9) = ATP (MNXM3) + L-methionine (MNXM738804) + H2O (WATER)
Mass and charge balanced.
Compounds:
- diphosphate (MNXM11; chebi:33019), HO7P2, charge -3, SMILES [H]OP(=O)([O-])OP(=O)([O-])[O-]
- S-adenosyl-L-methionine (MNXM1363767; chebi:59789), C15H23N6O5S, charge 1, SMILES C[S+](CC[C@H]([NH3+])C(=O)[O-])C[C@H]1O[C@@H](N2C=NC3=C2N=CN=C3N)[C@H](O)[C@@H]1O
- phosphate (MNXM9; chebi:43474), HO4P, charge -2, SMILES [H]OP(=O)([O-])[O-]
- ATP (MNXM3; chebi:30616), C10H12N5O13P3, charge -4, SMILES NC1=NC=NC2=C1N=CN2[C@@H]1O[C@H](COP(=O)([O-])OP(=O)([O-])OP(=O)([O-])[O-])[C@@H](O)[C@H]1O
- L-methionine (MNXM738804; chebi:57844), C5H11NO2S, charge 0, SMILES CSCC[C@H]([NH3+])C(=O)[O-]
- H2O (WATER; mnx:WATER), H2O, charge 0, SMILES [H]O[H]
EC numbers: 2.5.1.6 (methionine adenosyltransferase)

The same reaction in each source database:
- BiGG MATm (Methionine adenosyltransferase, mitochondria): S-Adenosyl-L-methionine + H+ + Phosphate + Diphosphate = ATP C10H12N5O13P3 + H2O H2O + L-Methionine
- BiGG METAT (Methionine adenosyltransferase): S-Adenosyl-L-methionine + Phosphate + Diphosphate = ATP C10H12N5O13P3 + H2O H2O + L-Methionine
- KEGG R00177 (ATP:L-methionine S-adenosyltransferase): Orthophosphate + Diphosphate + S-Adenosyl-L-methionine <=> ATP + L-Methionine + H2O
- MetaCyc S-ADENMETSYN-RXN: ATP + L-methionine + H2O => S-adenosyl-L-methionine + phosphate + diphosphate
- Rhea 21080: L-methionine + ATP + H2O = S-adenosyl-L-methionine + phosphate + diphosphate
- ModelSEED rxn00126 (ATP:L-methionine S-adenosyltransferase; ATP-methionine adenosyltransferase; ATP:L-methione S-adenosyltransferase; AdoMet synthetase; Adomet synthetase; Methionine adenosyltransferase; R00177; S-adenosyl-L-methionine synthetase; S-adenosylmethionine synthase; S-adenosylmethionine synthetase; adenosylmethionine synthetase; methionine S-adenosyltransferase; methionine adenosyltransferase; methionine-activating enzyme; methionineadenosyltransferase): H2O + ATP + L-Methionine = Phosphate + PPi + S-Adenosyl-L-methionine + H+
- ModelSEED rxn28979 (Methionine adenosyltransferase; ATP-methionine adenosyltransferase; ATP:L-methione S-adenosyltransferase; ATP:L-methionine S-adenosyltransferase; AdoMet synthetase; Adomet synthetase; S-ADENMETSYN-RXN.m; S-adenosyl-L-methionine synthetase; S-adenosylmethionine synthase; S-adenosylmethionine synthetase; adenosylmethionine synthetase; methionine S-adenosyltransferase; methionine adenosyltransferase; methionine-activating enzyme; methionineadenosyltransferase): H2O + ATP + L-Methionine = Phosphate + PPi + S-Adenosyl-L-methionine + H+
- VMH METAT: Water + ATP + L-methionine => hydrogenphosphate + S-Adenosyl-L-methionine + Diphosphate
